Transferases; Transferring phosphorus-containing groups; Phosphotransferases with paired acceptors
Rhea reaction RHEA:87899

Enzyme classification: EC 2.7.9.7, Transferases; Transferring phosphorus-containing groups; Phosphotransferases with paired acceptors
Equation: apigenin + ATP + H2O = apigenin 7-O-phosphate + AMP + phosphate + 2 H(+)
Left side:
- apigenin [apigenin-7-olate]: CHEBI:58470; formula C15H9O5, charge -1; SMILES O=c1cc(-c2ccc(O)cc2)oc2cc([O-])cc(O)c12
- ATP [ATP(4−)]: CHEBI:30616; formula C10H12N5O13P3, charge -4; SMILES Nc1ncnc2c1ncn2[C@@H]1O[C@H](COP(=O)([O-])OP(=O)([O-])OP(=O)([O-])[O-])[C@@H](O)[C@H]1O
- H2O [water]: CHEBI:15377; formula H2O, charge 0; SMILES O
Right side:
- apigenin 7-O-phosphate [apigenin 7-O-phosphate(3-)]: CHEBI:747504; formula C15H8O8P, charge -3
- AMP [adenosine 5'-monophosphate(2−)]: CHEBI:456215; formula C10H12N5O7P, charge -2; SMILES Nc1ncnc2c1ncn2[C@@H]1O[C@H](COP(=O)([O-])[O-])[C@@H](O)[C@H]1O
- phosphate [hydrogenphosphate]: CHEBI:43474; formula HO4P, charge -2; SMILES O=P([O-])([O-])O
- 2 x H(+) [hydron]: CHEBI:15378; formula H, charge 1; SMILES [H+]
Status: approved, chemically balanced.
Cross-references: MetaCyc RXN-25710
Comment: Published in: Hsu, C., Tsai, H.Y., Chen, S.D., Chang, C.F. and Su, N.W. Molecular insights into a promiscuous dikinase catalyzing monophosphorylation of structurally diverse natural polyphenols. ACS Catalysis 15 (2025) 13179–13191. DOI:10.1021/acscatal.5c03147

Literature: PMID:36084586
